XKR9 promotes phosphatidylserine exposure on apoptotic cell surface following activation by CASP3 (Human).
Organism: Homo sapiens
Type: Gene Ontology causal activity model

Steps, upstream to downstream:
1. cysteine-type endopeptidase activity, enabled by CASP3 [direct assay: PMID 18723680]
   input: XKR9 [GO_REF:0000024]
   part of: protein processing (part of execution phase of apoptosis) [GO_REF:0000024]
   directly positively regulates (+) step 2 (XKR9 phospholipid scramblase activity) [direct assay: PMID 18723680]
2. phospholipid scramblase activity, enabled by XKR9 [direct assay: PMID 25231987]
   3-sn-phosphatidyl-L-serine(1-) (located in cytoplasmic side of plasma membrane) => 3-sn-phosphatidyl-L-serine(1-) (located in external side of plasma membrane) [PMID 25231987]
   occurs in: plasma membrane [GO_REF:0000024]
   part of: phosphatidylserine exposure on apoptotic cell surface [PMID 25231987]
3. phosphatidylserine binding, enabled by TIMD4 [direct assay: PMID 18082433]
   input: 3-sn-phosphatidyl-L-serine(1-) (located in external side of plasma membrane) [PMID 18082433]
   occurs in: plasma membrane (part of macrophage) [PMID 32640697]
   part of: apoptotic cell clearance [PMID 18082433]

Gene products: CASP3, TIMD4, XKR9